Possible Homo sapiens genes, matched automatically to the figure's text: TNF, TRADD, TRAF2, GAPDH, TAB2, TAB1
Possible Mus musculus genes, matched automatically to the figure's text: Tnf, Rip, Tradd, Traf2, Gapdh, Tab2, Tab1

Caption: After TNF stimulation through TNFR, GAPDH is induced to the TRAF2 complex, promoting TRAF2 polyubiquitination and activating the NF-κB pathway through IKK. Drug treatments and mutagenesis studies show that this recruitment is dependent upon GAPDH enzyme activity. During infection, NleB binds GAPDH and modifies it with O-GlcNAc. O-GlcNAcylated GAPDH is unable to bind TRAF2, reducing downstream NF-κB activation. NleB(AAA) is deficient in O-GlcNAc transferase activity and unable to inhibit GAPDH binding to TRAF2. Whether NleB directly impacts host cell metabolic pathways and the identification of other substrates for its O-GlcNAcylation activity remain to be determined.
Paper: NleB, a bacterial effector with glycosyltransferase activity targets GADPH function to inhibit NF-κB activation. Xiaofei Gao, et al. Cell Host Microbe. ;13(1):87-99. PMC3553500, F7
Pathway figure: NleB, a bacterial effector with glycosyltransferase activity targets GADPH function to inhibit NFKB activation
